HES7 (Homo sapiens): relations recorded in Comparative Toxicogenomics Database
This database curates links between chemicals and genes. Its gene-to-gene pairs are inferred by rule, often only because both genes are linked to the same chemical, so the cited papers may not show a direct effect.

HES7 is affected by CGP 52608 [PMID 28238834]; CHIR 99021 [PMID 31711903]; Licochalcone B [PMID 33647349]; N(alpha)-methyl-L-tryptophan [PMID 31054353]; N-methyl-4-phenylpyridinium [PMID 24810058]; aflatoxin B1 [PMID 27153756]; all-trans-retinoic acid [PMID 31711903]; arsenite(3-) [PMID 23974009]; benzo[a]pyrene [PMID 27901495]; bisphenol A [PMID 29275510]; butanal [PMID 26079696]; cadmium atom [PMID 24376830]; cisplatin [PMID 27392435]; p-chloromercuribenzoic acid [PMID 27188386]; paracetamol [PMID 29067470]; propanal [PMID 26079696]; valproic acid [PMID 27693483, 34742744].
HES7 is in a complex with RORA.